Curated chemical-gene interactions, Comparative Toxicogenomics Database
Organism: Homo sapiens

Interactions in context:
- CYP2A6 protein results in increased metabolism of the compound (PMID 12464242)

Compound: 4-nitroanisole (MeSH C005306)
